# solute carrier family 9 (sodium/hydrogen exchanger), member 1
KEGG ortholog K05742
Symbol: SLC9A1, NHE1

Pathways:
* cAMP signaling pathway (map04024)
* Cardiac muscle contraction (map04260)
* Adrenergic signaling in cardiomyocytes (map04261)
* Apelin signaling pathway (map04371)
* Regulation of actin cytoskeleton (map04810)
* Thyroid hormone signaling pathway (map04919)
* Salivary secretion (map04970)
* Gastric acid secretion (map04971)
* Pancreatic secretion (map04972)
* Bile secretion (map04976)
* Proteoglycans in cancer (map05205)

Diseases:
* Autosomal recessive spinocerebellar ataxias (H01891)

Functional classification:
* KEGG Orthology (KO) > Brite Hierarchies > Protein families: metabolism > Protein phosphatases and associated proteins
* KEGG Orthology (KO) > Brite Hierarchies > Protein families: signaling and cellular processes > Transporters
* Protein phosphatases and associated proteins > Protein serine/threonine phosphatases > Phosphoprotein phosphatases (PPPs) > Protein phosphatase-1 > PP1-interacting proteins (PIPs)
* Transporters > Solute carrier family (SLC) > SLC9: Na+/H+ exchanger

Genes in model organisms:
* Homo sapiens (human): SLC9A1
* Mus musculus (house mouse): Slc9a1
* Rattus norvegicus (rat): Slc9a1
* Danio rerio (zebrafish): slc9a1a, slc9a1b

Cross-references:
* GO: 0015385
* TC: 2.A.36.1.1 2.A.36.1.4

References:
* Sardet C et al. Molecular cloning, primary structure, and expression of the human growth factor-activatable Na+/H+ antiporter. Cell 56:271-80 (1989) PMID:2536298
